# C1b-C4a:X+*-*+O4a:C1a-C1a
KEGG reaction class RC03014 (atom-type changes at the reaction centre, the different atoms and the matched atoms)

[Substrate-product pairs]
  Acetaldehyde / Chloroethane

[Reactions]
  Chloroethane + Oxygen + Reduced acceptor <=> Acetaldehyde + Hydrochloric acid + Acceptor + H2O (R09156)

[Pathways]
  Chloroalkane and chloroalkene degradation (rn00625)
  Microbial metabolism in diverse environments (rn01120)
